ModelSEED model template for mycobacteria. Each reaction is followed by the functional roles that bring it into a model.

S-Adenosyl-L-methionine + Thiopurine <=> S-Adenosyl-homocysteine + H+ + Thiopurine S-methylether (rxn02629; conditional)
2 H2O + 2 O2 + Mercaptopurine <=> 2 H2O2 + 6-Thiourate (rxn11763; conditional)
PRPP + Mercaptopurine <=> PPi + H+ + 6-Thioinosine 5'-monophosphate (rxn11765; conditional)
S-Adenosyl-L-methionine + 6-Thioinosine 5'-monophosphate <=> S-Adenosyl-homocysteine + 6-Methylthioinosine-5'-monophosphate (rxn11767; conditional)
PRPP + 6-Methylmercaptopurine <=> PPi + 6-Methylthioinosine-5'-monophosphate (rxn11766; conditional)
PRPP + Thioguanine <=> PPi + 6-Thioguanosine monophosphate (rxn11773; conditional)
S-Adenosyl-L-methionine + 6-Thioguanosine monophosphate <=> S-Adenosyl-homocysteine + 6-Methylthioguanosine monophosphate (rxn11774; conditional)
H2O + Capecitabine <=> CO2 + 5'-Deoxy-5-fluorocytidine + 1-Pentanol (rxn12023; conditional)
H2O + H+ + 5'-Deoxy-5-fluorocytidine <=> NH3 + Doxifluridine (rxn11749; conditional)
Phosphate + Doxifluridine <=> 5-FU + 5-Deoxyribose-1-phosphate (rxn11750; conditional)
NADPH + H+ + 5-FU <=> NADP + 5-Fluorodihydrouracil (rxn11754; conditional)
H2O + 5-Fluorodihydrouracil <=> H+ + 2-Fluoro-3-ureidopropionic acid (rxn11755; conditional)
H2O + 2 H+ + 2-Fluoro-3-ureidopropionic acid <=> CO2 + NH3 + alpha-Fluoro-beta-alanine (rxn11756; conditional)
H2O + Irinotecan <=> H+ + SN-38 + 1,4'-Bipiperidine-1'-carboxylic acid (rxn12028; conditional)
UDPglucuronate + SN-38 <=> UDP + H+ + SN-38G (rxn11787; conditional)
H2O + NPC <=> H+ + SN-38 + 4-Amino-1-piperidinecarboxylic acid (rxn12030; conditional)
H2O + SN-38G <=> Glucuronate + SN-38 (rxn11788; conditional)
Ribose 1-phosphate + 5-FU <=> Phosphate + 5-Fluorouridine (rxn11757; conditional)
ATP + 5-Fluorouridine <=> ADP + H+ + 5-Fluorouridine monophosphate (rxn11760; conditional)
deoxyribose-1-phosphate + 5-FU <=> Phosphate + Floxuridine (rxn11758; conditional)
ATP + Floxuridine <=> ADP + H+ + 5-Fluorodeoxyuridine monophosphate (rxn11761; conditional)
PRPP + 5-FU <=> PPi + 5-Fluorouridine monophosphate (rxn11759; conditional)
H2O + NAD + 6-Thioinosine 5'-monophosphate <=> NADH + 6-Thioxanthine 5'-monophosphate (rxn11768; conditional)
  requires: IMP dehydrogenase (EC 1.1.1.205)
H2O + ATP + L-Glutamine + 6-Thioxanthine 5'-monophosphate <=> PPi + AMP + L-Glutamate + 2 H+ + 6-Thioguanosine monophosphate (rxn11772; conditional)
H2O + 6-Thioinosine-5'-triphosphate <=> PPi + 2 H+ + 6-Thioinosine 5'-monophosphate (rxn11771; conditional)
ATP + H+ + 6-Thioinosine 5'-monophosphate <=> ADP + 6-Thioinosine-5'-diphosphate (rxn12025; conditional)
ATP + 6-Thioinosine-5'-diphosphate <=> ADP + 6-Thioinosine-5'-triphosphate (rxn12026; conditional)
Acetyl-CoA + Isoniazid <=> CoA + N-Acetylisoniazid (rxn11776; conditional)
H2O + N-Acetylisoniazid <=> H+ + Isonicotinic acid + Acetylhydrazine (rxn11777; conditional)
Acetyl-CoA + Acetylhydrazine <=> CoA + Diacetylhydrazine (rxn11778; conditional)
H2O + Isoniazid <=> H+ + Hydrazine + Isonicotinic acid (rxn11779; gapfilling)
Pyruvate + Isoniazid <=> H2O + Isoniazid pyruvate (rxn11781; gapfilling)
Glycine + Isonicotinic acid <=> H2O + Isonicotinylglycine (rxn11780; gapfilling)
2-Oxoglutarate + Isoniazid <=> H2O + Isoniazid alpha-ketoglutaric acid (rxn11782; gapfilling)
H2O + SN-38G => beta-D-Glucuronic acid + SN-38 (rxn15727; gapfilling)

The pathway above is Drug metabolism - other enzymes.